MNXR136183: Fatty acid biosynthesis (n-C18:1)

Reaction: 7 CO2 + 15 NADP(+) + Oleoyl-[acyl-carrier protein] + 7 ACP + 8 H2O = acetoacetyl-[acp] + 7 Malonyl-acyl-carrierprotein- + 15 NADPH
Not balanced or not checked.
Compounds:
- CO2 (MNXM13; chebi:16526), CO2, charge 0, SMILES O=C=O
- NADP(+) (MNXM5; chebi:58349), C21H25N7O17P3, charge -3, SMILES NC(=O)C1=CC=C[N+]([C@@H]2O[C@H](COP(=O)([O-])OP(=O)([O-])OC[C@H]3O[C@@H](N4C=NC5=C4N=CN=C5N)[C@H](OP(=O)([O-])[O-])[C@@H]3O)[C@@H](O)[C@H]2O)=C1
- Oleoyl-[acyl-carrier protein] (MNXM728703; keggC:C01203), C18H33OS*, charge 0, SMILES [*]SC(=O)CCCCCCC/C=C\CCCCCCCC
- ACP (MNXM740696; seedM:cpd11493)
- H2O (WATER; mnx:WATER), H2O, charge 0, SMILES [H]O[H]
- acetoacetyl-[acp] (MNXM727386; chebi:2393), C4H5O2S*, charge 0, SMILES [*]SC(=O)CC(C)=O
- Malonyl-acyl-carrierprotein- (MNXM731940; seedM:cpd11492)
- NADPH (MNXM738702; chebi:57783), C21H26N7O17P3, charge -4, SMILES NC(=O)C1=CN([C@@H]2O[C@H](COP(=O)([O-])OP(=O)([O-])OC[C@H]3O[C@@H](N4C=NC5=C4N=CN=C5N)[C@H](OP(=O)([O-])[O-])[C@@H]3O)[C@@H](O)[C@H]2O)C=CC1

The same reaction in each source database:
- ModelSEED rxn10101 (Fatty acid biosynthesis (n-C18:1); C181SN; Fattyacidbiosynthesis-n-C18-1): 15 NADPH + 14 H+ + Acetoacetyl-ACP + 7 Malonyl-acyl-carrierprotein- = 8 H2O + 15 NADP + 7 CO2 + 7 ACP + Octadecenoyl-ACP
